CGS 35066
Rattus norvegicus, Comparative Toxicogenomics Database, MeSH C404932

CGS 35066 results in decreased activity of protein:
- Mme (PMID 10669576)

Effects on cell and tissue processes:
- CGS 35066 inhibits the reaction [EDN1 protein results in increased positive regulation of systemic arterial blood pressure], in Cardiovascular System (PMID 10669576)
